Regulated entity: CCNT2
Type: protein
Organism: Homo sapiens
Identifier: O60583
Protein name: Cyclin-T2

Curated causal relations that act on it:
- MiRNA-188-5p (microRNA) destabilizes CCNT2 by post transcriptional regulation.
  Evidence (PMID 31957815; Homo sapiens, MG-63 cell): MiRNA-188-5p alleviates the progression of osteosarcoma via target degrading CCNT2